Fuentealb2016 - Genome-scale metabolic reconstruction (iPF215) of Piscirickettsia salmonis LF-89 (BioModels MODEL1610250000): 2-biosintesis poliamina
Organism: Piscirickettsia salmonis
1 reaction.

reaction | equation | compartment | EC | gene rule | PMID
poliamina a g | 6.7568 Spermidine -> Spermidine(g) | cytoplasm | - | - | -